Reaction: N(6)-[(R)-dihydrolipoyl]-L-lysine residue (MNXM17283) + a hydroperoxy-fatty-acyl-[lipid] (MNXM730048) = an alcohol (MNXM730846) + a [lipoyl-carrier protein]-N6-[(R)-lipoyl]-L-lysine (MNXM741252) + H2O (WATER)
Not balanced or not checked.
Compounds:
- N(6)-[(R)-dihydrolipoyl]-L-lysine residue (MNXM17283; chebi:83100), C14H26N2O2S2*2, charge 0, SMILES [*]N[C@@H](CCCCNC(=O)CCCC[C@@H](S)CCS)C([*])=O
- a hydroperoxy-fatty-acyl-[lipid] (MNXM730048; metacycM:A-LIPID-HYDROPEROXIDE), H4O2*, charge 0, SMILES [H]OO[*]([H])([H])[H]
- an alcohol (MNXM730846; metacycM:Alcohols), H4O*, charge 0, SMILES [H]O[*]([H])([H])[H]
- a [lipoyl-carrier protein]-N6-[(R)-lipoyl]-L-lysine (MNXM741252; metacycM:Lipoyl-Protein-N6-lipoyllysine), C14H24N2O2S2*2, charge 0, SMILES [*]N[C@@H](CCCCNC(=O)CCCC[C@H]1CCSS1)C([*])=O
- H2O (WATER; mnx:WATER), H2O, charge 0, SMILES [H]O[H]

The same reaction in each source database:
- MetaCyc: a [lipoyl-carrier protein]-N6-[(R)-dihydrolipoyl]-L-lysine + an organic hydroperoxide => a [lipoyl-carrier protein]-N6-[(R)-lipoyl]-L-lysine + H2O + an alcohol

Names: lipoyl-dependent peroxiredoxin
EC numbers: 1.11.1.28 (lipoyl-dependent peroxiredoxin)
Source identifiers: MetaCyc RXN-20690
MetaNetX MNXR165019
